RHEA:66440: butan-2-one + NADP(+) = but-3-en-2-one + NADPH + H(+)

Left side:
- butan-2-one: CHEBI:28398; formula C4H8O, charge 0; SMILES CCC(C)=O
- NADP(+) [NADP(3−)]: CHEBI:58349; formula C21H25N7O17P3, charge -3; SMILES NC(=O)c1ccc[n+]([C@@H]2O[C@H](COP(=O)([O-])OP(=O)([O-])OC[C@H]3O[C@@H](n4cnc5c(N)ncnc54)[C@H](OP(=O)([O-])[O-])[C@@H]3O)[C@@H](O)[C@H]2O)c1
Right side:
- but-3-en-2-one [buten-2-one]: CHEBI:48058; formula C4H6O, charge 0; SMILES C=CC(C)=O
- NADPH [NADPH(4−)]: CHEBI:57783; formula C21H26N7O17P3, charge -4; SMILES NC(=O)C1=CN([C@@H]2O[C@H](COP(=O)([O-])OP(=O)([O-])OC[C@H]3O[C@@H](n4cnc5c(N)ncnc54)[C@H](OP(=O)([O-])[O-])[C@@H]3O)[C@@H](O)[C@H]2O)C=CC1
- H(+) [hydron]: CHEBI:15378; formula H, charge 1; SMILES [H+]
Reaction SMILES (left to right): CCC(C)=O.NC(=O)C1=CC=C[N+]([C@@H]2O[C@H](COP(=O)([O-])OP(=O)([O-])OC[C@H]3O[C@@H](N4C=NC5=C4N=CN=C5N)[C@H](OP(=O)([O-])[O-])[C@@H]3O)[C@@H](O)[C@H]2O)=C1>>C=CC(C)=O.NC(=O)C1=CN([C@@H]2O[C@H](COP(=O)([O-])OP(=O)([O-])OC[C@H]3O[C@@H](N4C=NC5=C4N=CN=C5N)[C@H](OP(=O)([O-])[O-])[C@@H]3O)[C@@H](O)[C@H]2O)C=CC1.[H+]
Status: approved, chemically balanced.
Cross-references: MetaCyc RXN-12293

Enzymes curated in Swiss-Prot (2 proteins, 2 organisms):
- Arabidopsis thaliana (Mouse-ear cress): AOR, NADPH-dependent alkenal/one oxidoreductase, chloroplastic (Q9ZUC1; physiological direction right-to-left; experimental; PMID:21169366)
- Cucumis sativus (Cucumber): ChlAOR, NADPH-dependent alkenal/one oxidoreductase, chloroplastic (A0A0A0KTQ0; physiological direction right-to-left; experimental; PMID:21169366)

Literature: PMID:18629490, PMID:21169366
